EXOC1 (exocyst complex component 1)
Signalling relations curated in SPIKE. Organism: Homo sapiens.

- Interacts with: MACF1 (Y2H) [PMID 17043677, 17145710]; NUF2 (Y2H) [PMID 17043677, 17145710]; COLEC12 (Y2H) [PMID 17145710]; CCSER2 (Y2H) [PMID 17043677, 17145710]; TRIO (Y2H) [PMID 17145710]; SH3BP5 (Y2H) [PMID 17043677, 17145710]; TRIM9 (Y2H) [PMID 17043677, 17145710]; GOLGA4 (Y2H) [PMID 17145710]; EXOC4 (Y2H) [PMID 17043677, 17145710]; RESF1 (Y2H) [PMID 17145710]; SPTAN1 (Y2H) [PMID 17145710]; DST (Y2H) [PMID 17145710]; DISC1 (Y2H) [PMID 17043677, 17145710]; CLP1 (Y2H) [PMID 17043677]; CEP295 (Y2H) [PMID 17145710]